MNXR175332: biotin-carboxyl-carrier-protein:carbon-dioxide ligase (ADP-forming)

Reaction: Carboxybiotin-BCCP (MNXM10884) + ADP (MNXM40333) + phosphate (MNXM9) = hydrogencarbonate (MNXM1094693) + ATP (MNXM3) + BCCP-dimers (MNXM8326)
Not balanced or not checked.
EC numbers: 6.3.4.14 (biotin carboxylase)

The same reaction in each source database:
- ModelSEED rxn19235 (biotin-carboxyl-carrier-protein:carbon-dioxide ligase (ADP-forming); BIOTIN-CARBOXYL-RXN.c; biotin carboxylase; biotin carboxylase (component of acetyl CoA carboxylase)): ATP + H2CO3 + BCCP-dimers = ADP + Phosphate + H+ + Carboxybiotin-BCCP
